Organism: Drosophila melanogaster

Components:
1. tomboy40 (Mitochondrial import receptor subunit TOM40 homolog 2, UniProt A1Z6L1)
2. CG34200 (UniProt Q6IGW6)
3. Tom7 (UniProt Q7K036)
4. CG32267 (UniProt Q8IRD0)
5. tomboy20 (UniProt Q9VGX9)
6. Tom70 (UniProt Q9VKC8)
7. mge (UniProt Q9VZL1)

Evidence: biological system reconstruction evidence based on inference from background scientific knowledge used in manual assertion (ECO:0005547)
References: PMID 36517509, PMID 15304338

Complex: TOM40 mitochondrial outer membrane translocase complex, testis-specific variant
Complex Portal accession: CPX-8926

Translocase in the outer mitochondrial membrane that mediates the import of precursor protein and mediates inset of some resident outer membrane proteins. Most mitochondrial proteins are synthesised in the cytosol, imported into mitochondria, sorted to one of the four sub-mitochondrial compartments, where they function, and attain their functional native conformation, which is often facilitated by assembly into the membrane or a multi-protein complex.

Properties: The TOMM40 complex contains two or three pores, each of which has a diameter of approximately 20A and with a highly negatively charged surface, consisting of 19 beta-strands arranged in a largely anti-parallel fashion. The negative charge of this channel may act to attract positively charged polypeptides, such as pre-sequences, to initiate translocation.

Gene Ontology: mitochondrial outer membrane (GO:0005741); TOM complex (GO:0140596); protein insertion into mitochondrial outer membrane (GO:0045040)